Organism: Rhizobium etli (strain ATCC 51251 / DSM 11541 / JCM 21823 / NBRC 15573 / CFN 42)

Member: tRNA-cytidine(32) 2-sulfurtransferase, gene ttcA (RHE_CH02310), UniProt Q2K7U6, EC 2.8.1.-
  cytidine(32) in tRNA + S-sulfanyl-L-cysteinyl-[cysteine desulfurase] + AH2 + ATP => 2-thiocytidine(32) in tRNA + L-cysteinyl-[cysteine desulfurase] + A + AMP + diphosphate + H(+) [RHEA:57048]
  Cofactors: Mg(2+), [4Fe-4S] cluster
  Location: Cytoplasm
  Evidence for the pathway: by sequence model

Pathway: tRNA modification in Rhizobium etli (strain ATCC 51251 / DSM 11541 / JCM 21823 / NBRC 15573 / CFN 42).
